Organism: Homo sapiens
Source: CollecTRI2
Regulator class: candidate transcription cofactor
Content: signed links from curated resources and from text mining of abstracts (ExTRI2); counts in brackets are statements of an increase or a decrease

Activated targets (3):
- CDK1 (cyclin dependent kinase 1): ExTRI2; PMID 37094904
- POLI (DNA polymerase iota): ExTRI2; PMID 17318177
- TAF1C (TATA-box binding protein associated factor, RNA polymerase I subunit C): ExTRI2; PMID 17318177

Regulator: TAF1D (TATA-box binding protein associated factor, RNA polymerase I subunit D)
